MNXR168870: sn-2 acyl-lipid omega-3 desaturase (ferredoxin)

Reaction: 2 oxidized [2Fe-2S]-[ferredoxin] (MNXM1089881) + a (7Z,10Z,13Z)-hexadecatrienoyl-containing glycerolipid (MNXM146703) + 2 H2O (WATER) = 2 reduced [2Fe-2S]-[ferredoxin] (MNXM1089882) + a (7Z,10Z)-hexadecadienoyl-containing glycerolipid (MNXM146702) + O2 (MNXM735438)
Not balanced or not checked.
EC numbers: 1.14.19.35 (sn-2 acyl-lipid omega-3 desaturase (ferredoxin))

The same reaction in each source database:
- Rhea 46412: a (7Z,10Z)-hexadecadienoyl-containing glycerolipid + 2 reduced [2Fe-2S]-[ferredoxin] + O2 + 2 H(+) = a (7Z,10Z,13Z)-hexadecatrienoyl-containing glycerolipid + 2 oxidized [2Fe-2S]-[ferredoxin] + 2 H2O
